MRPS9: innate immunity interactions
Curated in InnateDB. Organism: Homo sapiens.

- ZC3H3 interacts with MRPS9 (physical association). anti bait coimmunoprecipitation, epithelial cell, embryonic kidney cell line, PMID 26186194
- ZNF707 interacts with MRPS9 (physical association). anti tag coimmunoprecipitation, epithelial cell, embryonic kidney cell line, PMID 26186194